CIMIP4 (Homo sapiens): relations recorded in Comparative Toxicogenomics Database

CIMIP4 is affected by benzo[a]pyrene [PMID 27901495].